Oxycodone hydrochloride hydrate (JP19)
KEGG drug D05462

[Properties]
* Formula: C18H21NO4. 3H2O. HCl
* Exact mass: 405.1554
* Mol weight: 405.87

[Efficacy]
* Analgesic (narcotic), Opioid receptor agonist

[Targets]
* OPRM1
* OPRK1
* OPRD1

[Pathways of the targets]
* Neuroactive ligand-receptor interaction (hsa04080)

[Metabolism]
* Enzyme: CYP3A4; CYP2D6

[Class]
* Neuropsychiatric agent
* DG01564  Opioid receptor agonist
* Analgesic
* DG01984  Opioid analgesics
* Metabolizing enzyme substrate
* DG01644  CYP2D6 substrate
* DG01633  CYP3A/CYP3A4 substrate
* DG02913  CYP3A4 substrate

[Classification]
* Anatomical Therapeutic Chemical (ATC) classification > N NERVOUS SYSTEM > N02 ANALGESICS > N02A OPIOIDS > N02AA Natural opium alkaloids > N02AA05 Oxycodone
* USP drug classification > Analgesics > Opioid Analgesics, Long-acting > Oxycodone
* USP drug classification > Analgesics > Opioid Analgesics, Short-acting > Oxycodone
* Therapeutic category of drugs in Japan > 8  Narcotics > 81  Alkaloidal narcotics > 811  Opium alkaloids > 8119  Others
* Drug groups > Neuropsychiatric agent > DG01564  Opioid receptor agonist > DG00813  Oxycodone
* Drug groups > Analgesic > DG01984  Opioid analgesics > DG00813  Oxycodone
* Drug groups > Metabolizing enzyme substrate > DG01644  CYP2D6 substrate > DG00813  Oxycodone
* Drug groups > Metabolizing enzyme substrate > DG01633  CYP3A/CYP3A4 substrate > DG02913  CYP3A4 substrate > DG00813  Oxycodone
* Target-based classification of drugs > G Protein-coupled receptors > Rhodopsin family > Opioid > OPRM1
* Target-based classification of drugs > G Protein-coupled receptors > Rhodopsin family > Opioid > OPRK1
* Target-based classification of drugs > G Protein-coupled receptors > Rhodopsin family > Opioid > OPRD1
* Drugs listed in the Japanese Pharmacopoeia > Chemicals
* Drug metabolizing enzymes and transporters [br08309.html] > Drug metabolizing enzymes

[Comment]
* Opium alkaloid
* Therapeutic category: 8119
* ATC code: N02AA05
* Chemical structure group: DG00813
* Product (DG00813): D05312<US> D00847<US> D05462<JP>

[Cross-references]
* PubChem: 47207131
* LigandBox: D05462
